1,2,3,7,8-pentachlorodibenzo-p-dioxin
Rattus norvegicus, Comparative Toxicogenomics Database, MeSH C051452

1,2,3,7,8-pentachlorodibenzo-p-dioxin results in increased expression of mRNA:
- Ahrr, Aldh3a1, Tiparp (PMID 29738842)
- Cyp1a1, Cyp1b1 (PMID 25654323)

1,2,3,7,8-pentachlorodibenzo-p-dioxin results in increased activity of protein:
- Ahr (PMID 25654323)

1,2,3,7,8-pentachlorodibenzo-p-dioxin results in increased expression of protein:
- Cyp1a1 (PMID 25654323)
